Pathway: protein lipoylation via exogenous pathway
Organism: Shigella boydii serotype 4 (strain Sb227)

Class: Protein modification

Sub-pathway: protein N(6)-(lipoyl)lysine from lipoate
Step 1 of 2: Lipoate-protein ligase A, gene lplA (SBO_4449), UniProt Q31SV2, EC 6.3.1.20
  L-lysyl-[lipoyl-carrier protein] + (R)-lipoate + ATP = N(6)-[(R)-lipoyl]-L-lysyl-[lipoyl-carrier protein] + AMP + diphosphate + H(+) [RHEA:49288]
  Location: Cytoplasm
  Function: Catalyzes both the ATP-dependent activation of exogenously supplied lipoate to lipoyl-AMP and the transfer of the activated lipoyl onto the lipoyl domains of lipoate-dependent enzymes.
  Evidence for the pathway: by sequence model
Step 2 of 2: Lipoate-protein ligase A, gene lplA (SBO_4449), UniProt Q31SV2, EC 6.3.1.20
  L-lysyl-[lipoyl-carrier protein] + (R)-lipoate + ATP = N(6)-[(R)-lipoyl]-L-lysyl-[lipoyl-carrier protein] + AMP + diphosphate + H(+) [RHEA:49288]
  Location: Cytoplasm
  Evidence for the pathway: by sequence model
